Pathway figure: Schematic representation of Man9GlcNAc2 showing the linkage and branching patterns, together with the residue numbering scheme
Paper: Application of Metabolic 13C Labeling in Conjunction with High-Field Nuclear Magnetic Resonance Spectroscopy for Comparative Conformational Analysis of High Mannose-Type Oligosaccharides. Yukiko Kamiya, et al. Biomolecules. 2013 Mar;3(1):108-123. PMC4030882, F1

Caption: (a) Schematic representation of Man9GlcNAc2 showing the linkage and branching patterns, together with the residue numbering scheme. (b) Scheme showing the processing pathway of N-linked oligosaccharide (adapted from reference [] with modifications).
